Compound: Salvianolic acid A
KEGG compound C10492

Properties
- Formula: C26H22O10
- Exact mass: 494.1213
- Mol weight: 494.45

Cross-references
- CAS: 96574-01-5
- PubChem: 12675
- KNApSAcK: C00002772
- NIKKAJI: J470.628E
